ligand of Numb protein X 1/2
KEGG ortholog K10692
Symbol: LNX1_2
EC: 2.3.2.27

[Genes in model organisms]
* Homo sapiens (human): LNX2, LNX1
* Mus musculus (house mouse): Lnx2, Lnx1
* Rattus norvegicus (rat): Lnx2, Lnx1
